Curated model of A. baumannii ATCC 19606 (BioModels MODEL2406250008): Biosynthesis of secondary metabolites (part 1 of 2)
Organism: Acinetobacter baumannii ATCC 19606 = CIP 70.34 = JCM 6841
180 reactions and 231 genes.

1. L-serine ammonia-lyase, EC 4.3.1.17, 4.3.1.19
   L-Serine => Pyruvate + Ammonia  (cytoplasm)
   Genes: PROKKA_02158 or PROKKA_03664 or PROKKA_01802 or PROKKA_02716

2. pyruvate:thiamin diphosphate acetaldehydetransferase (decarboxylating), EC 1.2.4.1
   Thiamin diphosphate + Pyruvate => 2-(alpha-Hydroxyethyl)thiamine diphosphate + CO2  (cytoplasm)
   Genes: PROKKA_02978 and PROKKA_02979

3. (S)-Lactate:NAD+ oxidoreductase, EC 1.1.1.27
   (S)-Lactate + NAD+ <=> Pyruvate + NADH + H+  (cytoplasm)
   Genes: PROKKA_02376

4. L-Valine:pyruvate aminotransferase, EC 2.6.1.66
   Pyruvate + L-Valine <=> L-Alanine + 3-Methyl-2-oxobutanoic acid  (cytoplasm)
   Genes: PROKKA_03209

5. acetyl-CoA:3-methyl-2-oxobutanoate C-acetyltransferase (thioester-hydrolysing, carboxymethyl-forming), EC 2.3.3.13
   alpha-Isopropylmalate + CoA <=> Acetyl-CoA + 3-Methyl-2-oxobutanoic acid + H2O  (cytoplasm)
   Genes: PROKKA_00644

6. Aacetyl-CoA:L-glutamate N-acetyltransferase, EC 2.3.1.1
   L-Glutamate + Acetyl-CoA => CoA + N-Acetyl-L-glutamate  (cytoplasm)
   Genes: PROKKA_00486 or PROKKA_01113

7. ATP:N-acetyl-L-glutamate 5-phosphotransferase, EC 2.7.2.8
   N-Acetyl-L-glutamate + ATP => ADP + N-Acetyl-L-glutamate 5-phosphate  (cytoplasm)
   Genes: PROKKA_00115

8. N-acetyl-L-glutamate-5-semialdehyde:NADP+ 5-oxidoreductase (phosphrylating), EC 1.2.1.38
   N-Acetyl-L-glutamate 5-phosphate + NADPH + H2O => NADP+ + Orthophosphate + N-Acetyl-L-glutamate 5-semialdehyde  (cytoplasm)
   Genes: PROKKA_02720

9. N2-Acetyl-L-ornithine:2-oxoglutarate aminotransferase, EC 2.6.1.11
   N-Acetyl-L-glutamate 5-semialdehyde + L-Glutamate => 2-Oxoglutarate + N-Acetylornithine  (cytoplasm)
   Genes: PROKKA_02693

10. L-Aspartate:2-oxoglutarate aminotransferase, EC 2.6.1.1
   Oxaloacetate + L-Glutamate <=> L-Aspartate + 2-Oxoglutarate  (cytoplasm)
   Genes: PROKKA_02062

11. L-Phenylalanine:2-oxoglutarate aminotransferase, EC 2.6.1.1, 2.6.1.5, 2.6.1.9, 2.6.1.57
   L-Phenylalanine + 2-Oxoglutarate <=> Phenylpyruvate + L-Glutamate  (cytoplasm)
   Genes: PROKKA_00510 or PROKKA_02062 or PROKKA_01033

12. L-glutamate:NAD+ oxidoreductase (transaminating), EC 1.4.1.14
   2 L-Glutamate + NAD+ => L-Glutamine + 2-Oxoglutarate + NADH + H+  (cytoplasm)
   Genes: PROKKA_01458 and PROKKA_01459

13. L-tyrosine:2-oxoglutarate aminotransferase, EC 2.6.1.1, 2.6.1.5, 2.6.1.9, 2.6.1.57
   3-(4-Hydroxyphenyl)pyruvate + L-Glutamate <=> 2-Oxoglutarate + L-Tyrosine  (cytoplasm)
   Genes: PROKKA_00510 or PROKKA_02062 or PROKKA_01033

14. L-Leucine:2-oxoglutarate aminotransferase, EC 2.6.1.6, 2.6.1.42, 2.6.1.67
   4-Methyl-2-oxopentanoate + L-Glutamate <=> 2-Oxoglutarate + L-Leucine  (cytoplasm)
   Genes: PROKKA_01760

15. L-Valine:2-oxoglutarate aminotransferase, EC 2.6.1.6, 2.6.1.42
   3-Methyl-2-oxobutanoic acid + L-Glutamate <=> 2-Oxoglutarate + L-Valine  (cytoplasm)
   Genes: PROKKA_01760

16. L-Isoleucine:2-oxoglutarate aminotransferase, EC 2.6.1.42
   L-Isoleucine + 2-Oxoglutarate <=> (S)-3-Methyl-2-oxopentanoic acid + L-Glutamate  (cytoplasm)
   Genes: PROKKA_01760

17. L-Glutamate:NADP+ oxidoreductase (transaminating), EC 1.4.1.13
   2 L-Glutamate + NADP+ => L-Glutamine + 2-Oxoglutarate + NADPH + H+  (cytoplasm)
   Genes: PROKKA_02603 and PROKKA_01459

18. L-Aspartate:L-glutamine amido-ligase (AMP-forming), EC 6.3.5.4
   L-Aspartate + ATP + L-Glutamine + H2O => L-Glutamate + L-Asparagine + AMP + Diphosphate  (cytoplasm)

19. 5-Amino-2-oxopentanoate:2-oxoglutarate aminotransferase, EC 2.6.1.9
   3-(Imidazol-4-yl)-2-oxopropyl phosphate + L-Glutamate => 2-Oxoglutarate + L-Histidinol phosphate + H+  (cytoplasm)
   Genes: PROKKA_00510

20. L-Histidinol-phosphate phosphohydrolase, EC 3.1.3.15
   L-Histidinol phosphate + H2O => Orthophosphate + L-Histidinol  (cytoplasm)

21. L-glutamate:tRNA(Glu) ligase (AMP-forming), EC 6.1.1.17, 6.1.1.24
   tRNA(Glu) + L-Glutamate + ATP => L-Glutamyl-tRNA(Glu) + Diphosphate + AMP  (cytoplasm)
   Genes: PROKKA_01437

22. L-Asparagine amidohydrolase, EC 3.5.1.1, 3.5.1.38, 3.5.5.4
   L-Asparagine + H2O => L-Aspartate + Ammonia  (cytoplasm)
   Genes: PROKKA_00703 or PROKKA_03211

23. ATP:L-aspartate 4-phosphotransferase, EC 2.7.2.4
   L-Aspartate + ATP => ADP + 4-Phospho-L-aspartate  (cytoplasm)
   Genes: PROKKA_03367

24. L-Aspartate-4-semialdehyde:NADP+ oxidoreductase (phosphorylating), EC 1.2.1.11
   4-Phospho-L-aspartate + NADPH => NADP+ + Orthophosphate + L-Aspartate 4-semialdehyde  (cytoplasm)
   Genes: PROKKA_00700

25. L-Homoserine:NAD+ oxidoreductase, EC 1.1.1.3
   L-Aspartate 4-semialdehyde + NADH + H+ => L-Homoserine + NAD+  (cytoplasm)
   Genes: PROKKA_02968 or PROKKA_00885

26. L-Homoserine:NADP+ oxidoreductase, EC 1.1.1.3
   L-Aspartate 4-semialdehyde + NADPH + H+ => NADP+ + L-Homoserine  (cytoplasm)
   Genes: PROKKA_02968 or PROKKA_00885

27. L-Aspartate 1-carboxy-lyase (beta-alanine-forming), EC 4.1.1.11, 4.1.1.15
   L-Aspartate => beta-Alanine + CO2  (cytoplasm)
   Genes: PROKKA_00369

28. (R)-Pantoate:beta-alanine ligase (AMP-forming), EC 6.3.2.1
   (R)-Pantoate + beta-Alanine + ATP => AMP + Diphosphate + Pantothenate  (cytoplasm)
   Genes: PROKKA_00556

29. L-Citrulline:L-aspartate ligase (AMP-forming), EC 6.3.4.5
   L-Citrulline + L-Aspartate + ATP => AMP + Diphosphate + N-(L-Arginino)succinate  (cytoplasm)
   Genes: PROKKA_00037

30. 2-(Nomega-L-arginino)succinate arginine-lyase (fumarate-forming), EC 4.3.2.1
   N-(L-Arginino)succinate => Fumarate + L-Arginine  (cytoplasm)
   Genes: PROKKA_00866

31. L-Arginine:L-arginine antiporter, EC 2.1.4.2
   External L-Arginine [extracellular] + L-Ornithine [cytoplasm] <=> L-Arginine [cytoplasm] + External L-Ornithine [extracellular]
   Genes: PROKKA_00185

32. (S)-malate hydro-lyase (fumarate-forming), EC 4.2.1.2
   Fumarate + H2O <=> (S)-Malate  (cytoplasm)
   Genes: PROKKA_02635 or PROKKA_00636

33. (S)-malate:NAD+ oxidoreductase, EC 1.1.1.37, 1.1.1.299
   (S)-Malate + NAD+ <=> NADH + Oxaloacetate + H+  (cytoplasm)
   Genes: PROKKA_01623

34. Acetyl-CoA:oxaloacetate C-acetyltransferase (thioester-hydrolysing), EC 2.3.3.1
   Acetyl-CoA + H2O + Oxaloacetate => CoA + Citrate  (cytoplasm)
   Genes: PROKKA_01880 or PROKKA_01030

35. GTP:oxaloacetate carboxy-lyase (adding GTP;phosphoenolpyruvate-forming), EC 4.1.1.32
   GTP + Oxaloacetate => GDP + Phosphoenolpyruvate + CO2  (cytoplasm)
   Genes: PROKKA_01931

36. 2-phospho-D-glycerate hydro-lyase (phosphoenolpyruvate-forming), EC 4.2.1.11
   2-Phospho-D-glycerate <=> Phosphoenolpyruvate + H2O  (cytoplasm)
   Genes: PROKKA_02736

37. Phosphoenolpyruvate:D-erythrose-4-phosphate C-(1-carboxyvinyl)transferase (phosphate hydrolysing, 2-carboxy-2-oxoethyl-forming), EC 2.5.1.54
   D-Erythrose 4-phosphate + Phosphoenolpyruvate => Orthophosphate + 2-Dehydro-3-deoxy-D-arabino-heptonate 7-phosphate  (cytoplasm)
   Genes: PROKKA_02725 or PROKKA_03014

38. 2-Dehydro-3-deoxy-D-arabino-heptonate 7-phosphate phosphate-lyase (cyclyzing), EC 4.2.3.4
   2-Dehydro-3-deoxy-D-arabino-heptonate 7-phosphate => 3-Dehydroquinate + Orthophosphate  (cytoplasm)
   Genes: PROKKA_01456

39. 3-Dehydroquinate hydro-lyase, EC 4.2.1.10
   3-Dehydroquinate <=> 3-Dehydroshikimate + H2O  (cytoplasm)
   Genes: PROKKA_02611 or PROKKA_02749

40. 3-Dehydroshikimate hydro-lyase, EC 4.2.1.118
   3-Dehydroshikimate => 3,4-Dihydroxybenzoate + H2O  (cytoplasm)
   Genes: PROKKA_02750

41. Shikimate:NADP+ 3-oxidoreductase, EC 1.1.1.25, 1.1.1.282
   3-Dehydroshikimate + NADPH => Shikimate + NADP+ + H+  (cytoplasm)
   Genes: PROKKA_01533

42. ATP:shikimate 3-phosphotransferase, EC 2.7.1.71
   Shikimate + ATP => ADP + Shikimate 3-phosphate  (cytoplasm)
   Genes: PROKKA_01455

43. Phosphoenolpyruvate:3-phosphoshikimate 5-O-(1-carboxyvinyl)-transferase, EC 2.5.1.19
   Shikimate 3-phosphate + Phosphoenolpyruvate => 5-O-(1-Carboxyvinyl)-3-phosphoshikimate + Orthophosphate  (cytoplasm)
   Genes: PROKKA_02351

44. 5-O-(1-Carboxyvinyl)-3-phosphoshikimate phosphate-lyase (chorismate-forming), EC 4.2.3.5
   5-O-(1-Carboxyvinyl)-3-phosphoshikimate => Orthophosphate + Chorismate  (cytoplasm)
   Genes: PROKKA_02984

45. chorismate pyruvate-lyase (amino-accepting, EC 4.1.3.27
   Chorismate + Ammonia => Anthranilate + Pyruvate + H2O  (cytoplasm)
   Genes: PROKKA_02195 or PROKKA_00852

46. Isochorismate pyruvate-hydrolase, EC 3.3.2.1
   H2O + Isochorismate <=> Pyruvate + (2S,3S)-2,3-Dihydro-2,3-dihydroxybenzoate  (cytoplasm)
   Genes: PROKKA_02172 and PROKKA_02919

47. 1-Deoxy-D-xylulose-5-phosphate pyruvate-lyase (carboxylating), EC 2.2.1.7
   Pyruvate + D-Glyceraldehyde 3-phosphate => 1-Deoxy-D-xylulose 5-phosphate + CO2  (cytoplasm)
   Genes: PROKKA_01536

48. 1-Deoxy-D-xylulose-5-phosphate isomeroreductase, EC 1.1.1.267
   1-Deoxy-D-xylulose 5-phosphate + NADPH + H+ => 2-C-Methyl-D-erythritol 4-phosphate + NADP+  (cytoplasm)
   Genes: PROKKA_02652

49. CTP: 2-C-Methyl-D-erythritol 4-phosphate cytidylyltransferase, EC 2.7.7.60
   2-C-Methyl-D-erythritol 4-phosphate + CTP => 4-(Cytidine 5'-diphospho)-2-C-methyl-D-erythritol + Diphosphate  (cytoplasm)
   Genes: PROKKA_02739

50. 2,3-dihydro-2,3-dihydroxybenzoate:NAD+ oxidoreductase, EC 1.3.1.28
   NAD+ + (2S,3S)-2,3-Dihydro-2,3-dihydroxybenzoate <=> NADH + H+ + 2,3-Dihydroxybenzoate  (cytoplasm)
   Genes: PROKKA_02920

51. N-(5-Phospho-D-ribosyl)anthranilate:pyrophosphate phosphoribosyl-transferase, EC 2.4.2.18
   Anthranilate + 5-Phospho-alpha-D-ribose 1-diphosphate => Diphosphate + N-(5-Phospho-D-ribosyl)anthranilate  (cytoplasm)
   Genes: PROKKA_02192

52. N-(5-Phospho-beta-D-ribosyl)anthranilate ketol-isomerase, EC 5.3.1.24
   N-(5-Phospho-D-ribosyl)anthranilate => 1-(2-Carboxyphenylamino)-1-deoxy-D-ribulose 5-phosphate  (cytoplasm)
   Genes: PROKKA_01729

53. 1-(2-Carboxyphenylamino)-1-deoxy-D-ribulose-5-phosphate carboxy-lyase(cyclizing), EC 4.1.1.48
   1-(2-Carboxyphenylamino)-1-deoxy-D-ribulose 5-phosphate => CO2 + Indoleglycerol phosphate + H2O  (cytoplasm)
   Genes: PROKKA_02191

54. (1S,2R)-1-C-(indol-3-yl)glycerol 3-phosphate D-glyceraldehyde-3-phosphate-lyase, EC 4.1.2.8, 4.2.1.20
   Indole + D-Glyceraldehyde 3-phosphate <=> Indoleglycerol phosphate  (cytoplasm)
   Genes: PROKKA_01723

55. L-serine hydro-lyase [adding 1-C-(indol-3-yl)glycerol 3-phosphate, EC 4.2.1.20
   Indoleglycerol phosphate + L-Serine => D-Glyceraldehyde 3-phosphate + L-Tryptophan + H2O  (cytoplasm)
   Genes: PROKKA_01728 or PROKKA_01723

56. D-glyceraldehyde-3-phosphate:NAD+ oxidoreductase (phosphorylating), EC 1.2.1.12, 1.2.1.59
   D-Glyceraldehyde 3-phosphate + Orthophosphate + NAD+ <=> NADH + 3-Phospho-D-glyceroyl phosphate + H+  (cytoplasm)
   Genes: PROKKA_02069 or PROKKA_03429

57. ATP:3-phospho-D-glycerate 1-phosphotransferase, EC 2.7.2.3
   3-Phospho-D-glyceroyl phosphate + ADP <=> 3-Phospho-D-glycerate + ATP  (cytoplasm)
   Genes: PROKKA_03114

58. D-phosphoglycerate 2,3-phosphomutase, EC 5.4.2.11, 5.4.2.12
   3-Phospho-D-glycerate <=> 2-Phospho-D-glycerate  (cytoplasm)
   Genes: PROKKA_00892

59. beta-D-fructose-1,6-bisphosphate D-glyceraldehyde-3-phosphate-lyase (glycerone-phosphate-forming), EC 4.1.2.13
   beta-D-Fructose 1,6-bisphosphate <=> D-Glyceraldehyde 3-phosphate + Glycerone phosphate  (cytoplasm)
   Genes: PROKKA_03112

60. sedoheptulose-7-phosphate:D-glyceraldehyde-3-phosphate glycolaldehyde transferase, EC 2.2.1.1
   D-Ribose 5-phosphate + D-Xylulose 5-phosphate <=> D-Glyceraldehyde 3-phosphate + Sedoheptulose 7-phosphate  (cytoplasm)
   Genes: PROKKA_03138 or (PROKKA_00233 and PROKKA_00232)

61. sedoheptulose-7-phosphate:D-glyceraldehyde-3-phosphate glyceronetransferase, EC 2.2.1.2
   D-Glyceraldehyde 3-phosphate + Sedoheptulose 7-phosphate <=> D-Erythrose 4-phosphate + beta-D-Fructose 6-phosphate  (cytoplasm)
   Genes: PROKKA_02584

62. beta-D-Fructose 6-phosphate:D-glyceraldehyde-3-phosphate glycolaldehyde transferase, EC 2.2.1.1
   D-Xylulose 5-phosphate + D-Erythrose 4-phosphate <=> beta-D-Fructose 6-phosphate + D-Glyceraldehyde 3-phosphate  (cytoplasm)
   Genes: PROKKA_03138 or (PROKKA_00233 and PROKKA_00232)

63. D-mannose-6-phosphate aldose-ketose-isomerase, EC 5.3.1.8
   D-Mannose 6-phosphate <=> beta-D-Fructose 6-phosphate  (cytoplasm)

64. alpha-D-Glucose 6-phosphate ketol-isomerase, EC 5.3.1.9
   alpha-D-Glucose 6-phosphate <=> beta-D-Fructose 6-phosphate  (cytoplasm)
   Genes: PROKKA_01040

65. beta-D-Glucose 6-phosphate ketol-isomerase, EC 5.3.1.9
   beta-D-Glucose 6-phosphate <=> beta-D-Fructose 6-phosphate  (cytoplasm)
   Genes: PROKKA_01040

66. Chorismate pyruvate-lyase (amino-accepting), EC 4.1.3.27
   Chorismate + L-Glutamine => L-Glutamate + Pyruvate + Anthranilate  (cytoplasm)
   Genes: PROKKA_02195 or PROKKA_00852

67. Chorismate pyruvate-lyase (4-hydroxybenzoate-forming), EC 4.1.3.40
   Chorismate => 4-Hydroxybenzoate + Pyruvate  (cytoplasm)
   Genes: PROKKA_02199

68. all-trans-octaprenyl-diphosphate:4-hydroxybenzoate 3-octaprenyltransferase, EC 2.5.1.39
   all-trans-Octaprenyl diphosphate + 4-Hydroxybenzoate => 3-Octaprenyl-4-hydroxybenzoate + Diphosphate  (cytoplasm)
   Genes: PROKKA_02200

69. Chorismate pyruvatemutase, EC 5.4.99.5
   Chorismate <=> Prephenate  (cytoplasm)
   Genes: PROKKA_02350 or PROKKA_02558

70. prephenate hydro-lyase (decarboxylating, EC 4.2.1.51, 4.2.1.91
   Prephenate => CO2 + Phenylpyruvate + H2O  (cytoplasm)
   Genes: PROKKA_02350

71. Prephenate:NAD+ oxidoreductase(decarboxylating), EC 1.3.1.12
   Prephenate + NAD+ => 3-(4-Hydroxyphenyl)pyruvate + CO2 + NADH + H+  (cytoplasm)
   Genes: PROKKA_02351

72. chorismate hydroxymutase, EC 5.4.4.2
   Chorismate <=> Isochorismate  (cytoplasm)
   Genes: PROKKA_02179

73. Shikimate:pyrroloquinoline-quinone 3-oxidoreductase, EC 1.1.5.8
   Shikimate + PQQ <=> 3-Dehydroshikimate + PQQH2  (cytoplasm)
   Genes: PROKKA_02752

74. ITP:oxaloacetate carboxy-lyase (adding ITP; phosphoenolpyruvate-forming), EC 4.1.1.32
   ITP + Oxaloacetate => IDP + Phosphoenolpyruvate + CO2  (cytoplasm)
   Genes: PROKKA_01931

75. 1-(5'-Phosphoribosyl)-5-amino-4-(N-succinocarboxamide)-imidazole AMP-lyase, EC 4.3.2.2
   1-(5'-Phosphoribosyl)-5-amino-4-(N-succinocarboxamide)-imidazole <=> 1-(5'-Phosphoribosyl)-5-amino-4-imidazolecarboxamide + Fumarate  (cytoplasm)
   Genes: PROKKA_02130

76. 10-Formyltetrahydrofolate:5'-phosphoribosyl-5-amino-4-imidazolecarboxamide formyltransferase, EC 2.1.2.3
   1-(5'-Phosphoribosyl)-5-amino-4-imidazolecarboxamide + 10-Formyltetrahydrofolate <=> 1-(5'-Phosphoribosyl)-5-formamido-4-imidazolecarboxamide + Tetrahydrofolate  (cytoplasm)
   Genes: PROKKA_02455

77. 5,10-Methylenetetrahydrofolate:glycine hydroxymethyltransferase, EC 2.1.2.1
   Tetrahydrofolate + L-Serine + H2O <=> Glycine + 5,10-Methylenetetrahydrofolate  (cytoplasm)
   Genes: PROKKA_02319

78. glycine synthase, EC 1.4.4.2, 1.8.1.4, 2.1.2.10
   NAD+ + Glycine + Tetrahydrofolate <=> NADH + CO2 + Ammonia + H+ + 5,10-Methylenetetrahydrofolate  (cytoplasm)
   Genes: PROKKA_03126

79. 5,10-Methylenetetrahydrofolate:3-methyl-2-oxobutanoate hydroxymethyltransferase, EC 2.1.2.11
   3-Methyl-2-oxobutanoic acid + 5,10-Methylenetetrahydrofolate => 2-Dehydropantoate + Tetrahydrofolate  (cytoplasm)
   Genes: PROKKA_00557

80. 5-Methyltetrahydrofolate:L-homocysteine S-methyltransferase, EC 2.1.1.13
   L-Homocysteine + 5-Methyltetrahydrofolate <=> Tetrahydrofolate + L-Methionine  (cytoplasm)
   Genes: PROKKA_00234

81. ATP:L-methionine S-adenosyltransferase, EC 2.5.1.6
   L-Methionine + ATP + H2O => Diphosphate + Orthophosphate + S-Adenosyl-L-methionine  (cytoplasm)
   Genes: PROKKA_03139

82. S-adenosyl-L-methionine:uroporphyrin-III C-methyltransferase, EC 2.1.1.107
   2 S-Adenosyl-L-methionine + Uroporphyrinogen III => 2 S-Adenosyl-L-homocysteine + Precorrin 2  (cytoplasm)
   Genes: PROKKA_01866

83. S-Adenosyl-L-methionine:uroporphyrin-III C-methyltransferase, EC 1.3.1.76
   Precorrin 2 + NAD+ => NADH + Sirohydrochlorin + H+  (cytoplasm)
   Genes: PROKKA_01866

84. S-Adenosyl-L-methionine:uroporphyrin-III C-methyltransferase, EC 4.99.1.4
   Sirohydrochlorin + Fe2+ => Siroheme + 2 H+  (cytoplasm)
   Genes: PROKKA_01866

85. S-adenosyl-L-methionine:3-(all-trans-octaprenyl)benzene-1,2-diol 2-O-methyltransferase, EC 2.1.1.222
   2-Octaprenyl-6-hydroxyphenol + S-Adenosyl-L-methionine => 2-Octaprenyl-6-methoxyphenol + S-Adenosyl-L-homocysteine  (cytoplasm)
   Genes: PROKKA_01118

86. 2-octaprenyl-6-methoxyphynol hydroxylase, EC 1.14.13.-
   2-Octaprenyl-6-methoxyphenol + Oxygen + NADPH => 2-Octaprenyl-6-methoxy-1,4-benzoquinone + NADP+ + H2O  (cytoplasm)
   Genes: PROKKA_00011

87. R04990, EC 2.1.1.201
   2-Octaprenyl-6-methoxy-1,4-benzoquinone + S-Adenosyl-L-methionine => 2-Octaprenyl-3-methyl-6-methoxy-1,4-benzoquinone + S-Adenosyl-L-homocysteine  (cytoplasm)
   Genes: PROKKA_00776

88. menaquinone biosynthesis methyltransferase, EC 2.1.1.163
   2-Phytyl-1,4-naphthoquinone + S-Adenosyl-L-methionine => Phylloquinone + S-Adenosyl-L-homocysteine  (cytoplasm)
   Genes: PROKKA_00776

89. NADH:phylloquinone oxidoreductase, EC 1.6.5.2
   NADH + H+ + Phylloquinone <=> NAD+ + Phylloquinol  (cytoplasm)
   Genes: PROKKA_01821

90. (R)-Pantoate:NADP+ 2-oxidoreductase, EC 1.1.1.169
   2-Dehydropantoate + NADPH + H+ => NADP+ + (R)-Pantoate  (cytoplasm)

91. 5-Phospho-D-ribosylamine:glycine ligase (ADP-forming), EC 6.3.4.13
   5-Phosphoribosylamine + ATP + Glycine => 5'-Phosphoribosylglycinamide + ADP + Orthophosphate  (cytoplasm)
   Genes: PROKKA_02454